enabled by STU2 Scer
GO-CAM causal activity model. Organism: Saccharomyces cerevisiae S288C.

Activities:
1. microtubule plus end polymerase activity, enabled by STU2 [PMID 25172511]
   part of: microtubule polymerization [PMID 25172511]

Gene products: STU2